PARK2: innate immunity interactions
Curated in InnateDB. Organism: Homo sapiens.

Cleavage reaction involving PARK2 and Casp1 (cleavage; Casp1 as enzyme, PARK2 as enzyme target). protease assay, embryonic kidney cell line, PMID 12692130
Cleavage reaction involving PARK2 and Casp8 (cleavage; Casp8 as enzyme, PARK2 as enzyme target). protease assay, embryonic kidney cell line, PMID 12692130
PINK1 interacts with PARK2 (physical association). anti bait coimmunoprecipitation, epithelial cell, neuroblastoma cell line, PMID 20966070; affinity chromatography technology, PMID 19358826; affinity chromatography technology, PMID 20798600; affinity chromatography technology, PMID 19229105; affinity chromatography technology, PMID 19880420; affinity chromatography technology, PMID 19167501; pull down, PMID 23933751; anti bait coimmunoprecipitation, PMID 24357652; anti tag coimmunoprecipitation, PMID 24357652; affinity chromatography technology, PMID 23670163